# albicidin biosynthesis, nonribosomal peptide synthetase AlbIV
KEGG ortholog K28569
Symbol: albIV
